enabled by DBP7 Scer
Organism: Saccharomyces cerevisiae S288C
Type: Gene Ontology causal activity model

Activities:
1. RNA helicase activity, enabled by DBP7 [sequence similarity: PMID 10322435]
   occurs in: nucleolus [PMID 9582098]
   part of: endonucleolytic cleavage in ITS1 upstream of 5.8S rRNA from tricistronic rRNA transcript (SSU-rRNA, 5.8S rRNA, LSU-rRNA) [PMID 34686661]

Gene products: DBP7